MNXR136350: fatty-acid--CoA ligase (Iso-C16:0)

Reaction: diphosphate + AMP + Iso-C16:0 CoA = fa6 + ATP + CoA
Not balanced or not checked.
Compounds:
- diphosphate (MNXM11; chebi:33019), HO7P2, charge -3, SMILES [H]OP(=O)([O-])OP(=O)([O-])[O-]
- AMP (MNXM728294; chebi:456215), C10H12N5O7P, charge -2, SMILES NC1=NC=NC2=C1N=CN2[C@@H]1O[C@H](COP(=O)([O-])[O-])[C@@H](O)[C@H]1O
- Iso-C16:0 CoA (MNXM8753; seedM:cpd15806)
- fa6 (MNXM3273; seedM:cpd11440)
- ATP (MNXM3; chebi:30616), C10H12N5O13P3, charge -4, SMILES NC1=NC=NC2=C1N=CN2[C@@H]1O[C@H](COP(=O)([O-])OP(=O)([O-])OP(=O)([O-])[O-])[C@@H](O)[C@H]1O
- CoA (MNXM727276; chebi:57287), C21H32N7O16P3S, charge -4, SMILES CC(C)(COP(=O)([O-])OP(=O)([O-])OC[C@H]1O[C@@H](N2C=NC3=C2N=CN=C3N)[C@H](O)[C@@H]1OP(=O)([O-])[O-])[C@@H](O)C(=O)NCCC(=O)NCCS
EC numbers: 6.2.1.3 (long-chain-fatty-acid--CoA ligase)

The same reaction in each source database:
- ModelSEED rxn10407 (fatty-acid--CoA ligase (Iso-C16:0); FACOAL160(ISO)): ATP + CoA + fa6 = PPi + AMP + Iso-C16:0 CoA
